MNXR163142: Metabolism (Formation/Degradation) of TyrGlu

Reaction: L-glutamate + L-tyrosine = Tyrosyl-Glutamate + H2O
Mass and charge balanced.

The same reaction in each source database:
- BiGG TYRGLUr (Metabolism (Formation/Degradation) of TyrGlu): L-Glutamate + L-Tyrosine = H2O H2O + Tyrosyl-Glutamate
- VMH TYRGLUr: Water + Tyrosyl-Glutamate => L-glutamate + L-tyrosine
